Curated chemical-gene interactions, Comparative Toxicogenomics Database
Organism: organism not stated

The compound binds to protein:
- OPRD1 (PMID 24345467)

Interactions in context:
- the compound binds to and results in increased activity of OPRD1 protein (PMID 19279569, 2010815, 2557556)
- methyl 2-(3-ethyl-9-fluoro-7a-hydroxy-8-methoxy-1,2,3,4,6,7,7a,12,12a,12b-decahydroindolo(2,3-a)quinolizin-2-yl)-3-methoxyacrylate inhibits the reaction [the compound binds to OPRD1 protein] (PMID 24345467)

Compound: Enkephalin, D-Penicillamine (2,5)- (MeSH D020881)
